phosphoribosylglycinamide formyltransferase 1
KEGG ortholog K11175
Symbol: purN
EC: 2.1.2.2

Reactions catalysed
* 10-Formyltetrahydrofolate + 5'-Phosphoribosylglycinamide <=> Tetrahydrofolate + 5'-Phosphoribosyl-N-formylglycinamide (R04325)
* 5'-Phosphoribosylglycinamide + 5,10-Methenyltetrahydrofolate + H2O <=> 5'-Phosphoribosyl-N-formylglycinamide + Tetrahydrofolate (R04326)

Pathways
* Purine metabolism (map00230)
* One carbon pool by folate (map00670)
* Metabolic pathways (map01100)
* Biosynthesis of secondary metabolites (map01110)

Modules
* De novo purine biosynthesis, PRPP + glutamine => IMP (M00048)

Functional classification
* Enzymes > 2. Transferases > 2.1  Transferring one-carbon groups > 2.1.2  Hydroxymethyl-, formyl- and related transferases > 2.1.2.2  phosphoribosylglycinamide formyltransferase 1

Genes in model organisms
* Escherichia coli K-12 MG1655: purN
* Bacillus subtilis subsp. subtilis 168: purN
* Mycobacterium tuberculosis H37Rv: purN
* Pseudomonas aeruginosa PAO1: purN
* Synechocystis sp. PCC 6803: purN

Cross-references
* COG: COG0299
* GO: 0004644

References
* Smith JM and Daum HA 3rd. Identification and nucleotide sequence of a gene encoding 5'-phosphoribosylglycinamide transformylase in Escherichia coli K12. J Biol Chem 262:10565-9 (1987) PMID:3301838
